Pepper
KEGG drug D09236
Also called: Black pepper; White pepper

Properties
Source: Piper nigrum
Component: Piperine, Chavicine, (R)-(-)-alpha-Phellandrene, alpha-Pinene, beta-Pinene, beta-Caryophyllene, Limonene

Efficacy
Antibacterial, Antiseptic, Blood circulation promotor

Classification
Risk category of Japanese OTC drugs > Third-class OTC drugs > Crude drugs > Pepper
Crude drugs > Other flowering plants > Piperaceae (pepper family)

Comment
Piperaceae (pepper family) Piper nigrum immature fruit (dried) and removed epicarp (dried)

Cross-references
PubChem: 96025916
